probetaenone I (cpd38628) in ModelSEED biochemistry

formula C21H36O2, charge 0; SMILES CC[C@@H](C)[C@H]1C(C)=C[C@H]2C[C@@H](C)C[C@@H](C)[C@@H]2[C@@]1(C)C(=O)CCO; InChIKey CWVNYXDUEQFYMM-YDGZXZOGSA-N

ChEBI 145062

Formed in:
- 2 H+ + Donor-H2 + dehydroprobetaenone I <=> Sulfur-Acceptors + probetaenone I (rxn55139)
Consumed in:
- 3 NADPH + 3 O2 + 3 H+ + probetaenone I => 3 H2O + 3 NADP + betaenone B (rxn55313)